Zzef1 (MGI:MGI:2444286)
GO-CAM causal activity model. Organism: Mus musculus.

Annotated activities:
- Zzef1 acts causally upstream of or within regulation of synaptic plasticity (occurs in hippocampus) [mutant phenotype: PMID 33158444]
- Zzef1 acts causally upstream of or within synaptic transmission, glutamatergic (occurs in hippocampus CA1) [mutant phenotype: PMID 25709106]
- Zzef1 acts causally upstream of or within neuroblast proliferation [mutant phenotype: PMID 33158444]
- Zzef1 acts causally upstream of or within visual learning [mutant phenotype: PMID 25709106]
- Zzef1 acts causally upstream of or within regulation of peptidyl-tyrosine phosphorylation (output PR:000046192) [mutant phenotype: PMID 33158444]
- Zzef1 acts causally upstream of or within protein ubiquitination (occurs in hippocampus; input Ptpn4) [mutant phenotype: PMID 33158444]
- Zzef1 acts causally upstream of or within regulation of synaptic plasticity (occurs in hippocampus CA1) [mutant phenotype: PMID 25709106]
- Zzef1 has ubiquitin-like protein ligase activity; input Ptpn4 [mutant phenotype: PMID 33158444]
Other statements:
- Zzef1 (located in cell surface (part of hippocampus; part of neuron)) [direct assay: PMID 25709106]
- Zzef1 (located in postsynapse (part of hippocampus; part of neuron)) [direct assay: PMID 25709106]
- Zzef1 (located in presynaptic active zone (part of hippocampus; part of neuron)) [direct assay: PMID 25709106]
- Zzef1 (located in synapse) [direct assay: PMID 33158444]